regulation of gene expression enabled by ctcf Drer
GO-CAM causal activity model. Organism: Danio rerio.
Gene products: ctcf

Activities:
1. activity of ctcf [mutant phenotype: PMID 34518536]
   is causally upstream of or within regulation of gene expression [mutant phenotype: PMID 34518536]